MNXR147418: 2-dehydro-3-deoxy-D-pentonate glycolaldehyde-lyase (pyruvate-forming)

Reaction: pyruvate + glycolaldehyde = 2-dehydro-3-deoxy-D-arabinonate
Mass and charge balanced.
Compounds:
- pyruvate (MNXM23; chebi:15361), C3H3O3, charge -1, SMILES CC(=O)C(=O)[O-]
- glycolaldehyde (MNXM734590; chebi:17071), C2H4O2, charge 0, SMILES O=CCO
- 2-dehydro-3-deoxy-D-arabinonate (MNXM727325; chebi:16699), C5H7O5, charge -1, SMILES O=C([O-])C(=O)C[C@H](O)CO
EC numbers: 4.1.2; 4.1.2.18 (2-dehydro-3-deoxy-L-pentonate aldolase); 4.1.2.28 (2-dehydro-3-deoxy-D-pentonate aldolase); 4.1.3.39 (4-hydroxy-2-oxovalerate aldolase)

The same reaction in each source database:
- KEGG R01782 (2-dehydro-3-deoxy-D-pentonate glycolaldehyde-lyase (pyruvate-forming)): 2-Dehydro-3-deoxy-D-xylonate <=> Pyruvate + Glycolaldehyde
- MetaCyc 4.1.2.28-RXN: 2-dehydro-3-deoxy-D-pentonate <=> glycolaldehyde + pyruvate
- Rhea 20609: 2-dehydro-3-deoxy-D-arabinonate = glycolaldehyde + pyruvate
- SABIO-RK 1875: 2-Dehydro-3-deoxy-D-xylonate = Pyruvate + Glycolaldehyde
- ModelSEED rxn01306 (2-dehydro-3-deoxy-D-pentonate glycolaldehyde-lyase (pyruvate-forming); 2-Dehydro-3-deoxy-D-pentanoate glycoaldehyde-lyase; R01782): 2-Dehydro-3-deoxy-D-xylonate = Pyruvate + Glycolaldehyde
- ModelSEED rxn01307 (2-dehydro-3-deoxy-L-pentonate glycolaldehyde-lyase (pyruvate-forming); 2-Dehydro-3-deoxy-L-pentanoate glycolaldehyde; 2-dehydro-3-deoxy-D-pentonate aldolase; 2-dehydro-3-deoxy-D-pentonate glycolaldehyde-lyase; 2-dehydro-3-deoxy-D-pentonate glycolaldehyde-lyase (pyruvate-forming); 2-keto-3-deoxy-D-pentonate aldolase; 3-deoxy-D-pentulosonic acid aldolase; R01784): 2-Dehydro-3-deoxy-L-pentonate = Pyruvate + Glycolaldehyde
